Peptidoglycan biosynthesis in Cupriavidus metallidurans (strain ATCC 43123 / DSM 2839 / NBRC 102507 / CH34) (Ralstonia metallidurans)

Class: Cell wall biogenesis

Member: D-alanine--D-alanine ligase, gene ddl (Rmet_3126), UniProt Q1LIM8, EC 6.3.2.4
  2 D-alanine + ATP = D-alanyl-D-alanine + ADP + phosphate + H(+) [RHEA:11224]
  Cofactors: Mg(2+), Mn(2+)
  Location: Cytoplasm
  Evidence for the pathway: by sequence model
Member: Phospho-N-acetylmuramoyl-pentapeptide-transferase, gene mraY (Rmet_3131), UniProt Q1LIM3, EC 2.7.8.13
  UDP-N-acetyl-alpha-D-muramoyl-L-alanyl-gamma-D-glutamyl-meso-2,6-diaminopimeloyl-D-alanyl-D-alanine + di-trans,octa-cis-undecaprenyl phosphate = di-trans,octa-cis-undecaprenyl diphospho-N-acetyl-alpha-D-muramoyl-L-alanyl-D-glutamyl-meso-2,6-diaminopimeloyl-D-alanyl-D-alanine + UMP [RHEA:28386]
  Cofactors: Mg(2+)
  Location: Cell inner membrane; Multi-pass membrane protein
  Function: Catalyzes the initial step of the lipid cycle reactions in the biosynthesis of the cell wall peptidoglycan: transfers peptidoglycan precursor phospho-MurNAc-pentapeptide from UDP-MurNAc-pentapeptide onto the lipid carrier undecaprenyl phosphate, yielding undecaprenyl-pyrophosphoryl-MurNAc-pentapeptide, known as lipid I.
  Evidence for the pathway: by sequence model
Member: Biosynthetic peptidoglycan transglycosylase, gene mtgA (Rmet_3053), UniProt Q1LIV1, EC 2.4.99.28
  [GlcNAc-(1->4)-Mur2Ac(oyl-L-Ala-gamma-D-Glu-L-Lys-D-Ala-D-Ala)](n)-di-trans,octa-cis-undecaprenyl diphosphate + beta-D-GlcNAc-(1->4)-Mur2Ac(oyl-L-Ala-gamma-D-Glu-L-Lys-D-Ala-D-Ala)-di-trans,octa-cis-undecaprenyl diphosphate = [GlcNAc-(1->4)-Mur2Ac(oyl-L-Ala-gamma-D-Glu-L-Lys-D-Ala-D-Ala)](n+1)-di-trans,octa-cis-undecaprenyl diphosphate + di-trans,octa-cis-undecaprenyl diphosphate + H(+) [RHEA:23708]
  Location: Cell inner membrane; Single-pass membrane protein
  Function: Peptidoglycan polymerase that catalyzes glycan chain elongation from lipid-linked precursors.
  Evidence for the pathway: by sequence model
Member: UDP-N-acetylglucosamine 1-carboxyvinyltransferase, gene murA (Rmet_3250), UniProt Q1LIA4, EC 2.5.1.7
  phosphoenolpyruvate + UDP-N-acetyl-alpha-D-glucosamine = UDP-N-acetyl-3-O-(1-carboxyvinyl)-alpha-D-glucosamine + phosphate [RHEA:18681]
  Location: Cytoplasm
  Function: Cell wall formation. Adds enolpyruvyl to UDP-N-acetylglucosamine.
  Evidence for the pathway: by sequence model
Member: UDP-N-acetylmuramate--L-alanine ligase, gene murC (Rmet_3127), UniProt Q1LIM7, EC 6.3.2.8
  UDP-N-acetyl-alpha-D-muramate + L-alanine + ATP = UDP-N-acetyl-alpha-D-muramoyl-L-alanine + ADP + phosphate + H(+) [RHEA:23372]
  Location: Cytoplasm
  Evidence for the pathway: by sequence model
Member: UDP-N-acetylmuramoylalanine--D-glutamate ligase, gene murD (Rmet_3130), UniProt Q1LIM4, EC 6.3.2.9
  UDP-N-acetyl-alpha-D-muramoyl-L-alanine + D-glutamate + ATP = UDP-N-acetyl-alpha-D-muramoyl-L-alanyl-D-glutamate + ADP + phosphate + H(+) [RHEA:16429]
  Location: Cytoplasm
  Evidence for the pathway: by sequence model
Member: UDP-N-acetylglucosamine--N-acetylmuramyl-(pentapeptide) pyrophosphoryl-undecaprenol N-acetylglucosamine transferase, gene murG (Rmet_3128), UniProt Q1LIM6, EC 2.4.1.227
  di-trans,octa-cis-undecaprenyl diphospho-N-acetyl-alpha-D-muramoyl-L-alanyl-D-glutamyl-meso-2,6-diaminopimeloyl-D-alanyl-D-alanine + UDP-N-acetyl-alpha-D-glucosamine = di-trans,octa-cis-undecaprenyl diphospho-[N-acetyl-alpha-D-glucosaminyl-(1->4)]-N-acetyl-alpha-D-muramoyl-L-alanyl-D-glutamyl-meso-2,6-diaminopimeloyl-D-alanyl-D-alanine + UDP + H(+) [RHEA:31227]
  Location: Cell inner membrane; Peripheral membrane protein; Cytoplasmic side
  Evidence for the pathway: by sequence model
